Menthol
Homo sapiens, Comparative Toxicogenomics Database, MeSH D008610

Menthol results in decreased expression of mRNA:
- LMTK1, AGTR2, AIFM1, AKT1, AKT2, APC, APP, ATM, BAG1, BAG2, BAX, BCL10, BCL2, BCL2L12, BFAR, BIRC3, BLK, BMF, BNIP3, BNIP3L, BOK, BABAM2, CACNA1B, CACNA1D, CACNA1E, CACNA1H, CACNA2D2, CACNB1, CACNB2, CACNB4, CAPN11, CAPN6, CAPN9, CARD10, CARD11, CARD14, CARD18, CARD6, CASP1, CASP2, CASP5, CASP6, CASP8, CASP8AP2, CBL, CBLB, CCND1, CCNG1, CD40, CD40LG, CDKN1A, CDKN2D, CLU, CNR1, CNR2, CTNNB1, CYC1, DAD1, DAP, DAP3, DAPK1, DAPK2, DAPK3, DAXX, DNASE1, DNASE2, DOCK1, DPF2, E2F3, E2F5, EEF1A1, EI24, EIF4G2, EP300, FADD, FAF1, FAS, FASTK, GADD45A, GRB2, GRIN2C, GSN, HCST, HSP90AB1, HSP90B1, HSPD1, HSPE1, HTT, IGF1, IGF1R, IGFBP4, IGFBP5, IKBKG, IL16, IL24, IL3, IRF1, JUNB, KDM5A, MAP2K1, MAP2K6, MAP2K7, MAP3K3, MAPK10, MAPKAPK5-AS1, MOAP1, MPG, MYB, MYCN, NFKB1, NLRC4, NME3, NME5, NME6, NOD1, NRP2, NUP62, PDCD2, PDCD5, PDCD6, PDE1B, PLSCR1, PML, PRDX5, PRF1, PSEN1, PTGES, PTK2, PYCARD, RAD23B, RAF1, RBBP5, RBL2, RPL31, RPS9, SIAH1, SLC25A4, SOD2, SPTAN1, SREBF1, SREBF2, SRP72, STK17A, STK17B, STX11, TANK, TFDP1, TFDP2, TIAL1, TNF (PMID 26760959)
- TNFAIP1, TNFAIP3, TNFAIP6, TNFAIP8, TNFRSF10B, TNFRSF10C, TNFRSF10D, TNFRSF11A, TNFRSF11B, TNFRSF21, TNFRSF25, TNFRSF4, TNFRSF6B, TNFRSF8, TNFSF10, TNFSF12, TNFSF13, TNFSF14, TNFSF15, TNFSF8, TOP1, TP53AIP1, TP73, TRAF1, TRAF2, IFT54, TRAF4, TRAF5, TRAF6, TRAIP, TSPO, VDAC1, VEGFA, VEGFC, ZNF443, ZRANB1 (PMID 26760959)

Menthol results in increased expression of mRNA:
- DDX41, ADAM17, AIF1, AKT3, APAF1, ARID4A, ATG5, ATP2A3, BAD, BAG3, BAG4, BAG5, BAK1, BCL2L10, BCL2L14, BCL2L2, BCL3, BCL7B, BECN1, BEX3, BID, BIK, BNIP2, CACNA1F, CACNA1G, CAPN1, CARD8, CARD9, CASP10, CASP14, CASP3, CASP4, CASP7, CASP9, CAV1, CBX4, CD27, CD70, CDH1, CDH3, CDK13, CDK5R2, CDKN2A, CELF2, CFLAR, CIDEA, CIDEB, CSE1L, AATF, DFFA, DFFB, DIABLO, DNASE1L3, E2F1, EMP3, ERCC2, ERCC3, FASLG, FCMR, FOXK2, GAB1, GAPDH, GRID2, GSTO1, GZMB, HNRNPUL1, HSPA5, HTATIP2, IGF2R, IGFALS, IGFBP2, IGFBP6, IL2, ING1, JUN, JUND, KDR, KIF20A, LITAF, LMNA, LMNB1, LTBR, MADD, MAP2K4, MAP3K1, MAP3K14, MCL1, MDM4, MFGE8, MYO18A, NAIP, NDUFA12, NFATC1, NFATC2, NGFR, NLRP1, NOD2, NOL3, NOS1, NRP1, NSMAF, NUMA1, PAK2, PAWR, PEF1, PLEKHG5, PPP1R15A, PQBP1, PRODH, PTPN13, RB1, RBBP6, RIPK1, RIPK2, RIPK3, RPL7, RPS20, RPS3A, SERPINB9, SFRP1, SOD1, SPTBN1, TDP2, TNFAIP2, TNFRSF10A, TNFRSF14, TNFRSF17, TNFRSF1B, TNFRSF9, TNFSF18, TNFSF4, TNFSF9, TOP2A, TOP2B, TP53, TP53BP2, TP53I3, TPT1P8, TRADD, TRAF3, VDAC2, VEGFB, VEGFD, XIAP, ZFP36L1 (PMID 26760959)
- CYP2C9, CYP3A4 (PMID 24594507)

Menthol results in increased expression of protein:
- ANXA5, GLO1, HSPA5, PDIA6, PRDX1, PSMA3, PSMA5, TPI1 (PMID 26760959)
- RAP1A, RHOB (PMID 12671036)
- SOD2 (PMID 32950532)

Menthol results in decreased expression of protein:
- ACTB, CCT2, EEF1G, HSP90AB1, HSP90B1, PARK7, YWHAZ (PMID 26760959)
- MT-CO2, NDUFB8, SDHB (PMID 32783911)

Menthol results in increased activity of protein:
- TRPA1, TRPV1 (PMID 29054683)
- CASP3 (PMID 21472860)
- TRPM8 (PMID 16174775)

Menthol results in decreased activity of protein:
- TOP1, TOP2A, TOP2B (PMID 16158947)

Menthol results in increased secretion of protein:
- CXCL8, IL6 (PMID 32950532)

Menthol results in increased phosphorylation of protein:
- MAPK8 (PMID 18955132)
- RELA (PMID 32950532)

Menthol analog results in increased expression of protein:
- RHOA, RHOB (PMID 12671036)

Menthol analog results in increased activity of protein:
- TRPM8 (PMID 18930858)

Menthol affects the expression of protein:
- YWHAE (PMID 26760959)

Interactions in context:
- Menthol inhibits the reaction [CYP2B6 protein results in increased hydrolysis of Bupropion] (PMID 18611395)
- Menthol promotes the reaction [gamma-Aminobutyric Acid results in increased activity of [GABRA1 protein binds to GABRB2 protein binds to GABRG2 protein]] (PMID 15588619)
- Menthol inhibits the reaction [[MVK gene mutant form results in increased susceptibility to Lipopolysaccharides] which results in increased expression of IL1B protein] (PMID 20304105)
- Menthol inhibits the reaction [MVK gene mutant form results in increased susceptibility to Lipopolysaccharides] (PMID 20304105)
- Mevalonic Acid affects the reaction [Menthol analog results in increased expression of RAP1A protein] (PMID 12671036)
- Mevalonic Acid affects the reaction [Menthol results in increased expression of RAP1A protein] (PMID 12671036)
- Mevalonic Acid affects the reaction [Menthol analog results in increased expression of RHOA protein] (PMID 12671036)
- Mevalonic Acid affects the reaction [Menthol analog results in increased expression of RHOB protein] (PMID 12671036)
- Mevalonic Acid affects the reaction [Menthol results in increased expression of RHOB protein] (PMID 12671036)
- TRPM8 protein affects the reaction [Menthol results in increased expression of SOD2 protein] (PMID 32950532)
- Menthol analog binds to and results in increased activity of TRPM8 protein (PMID 17517434)
- [Menthol analog binds to and results in increased activity of TRPM8 protein] which results in increased transport of Calcium (PMID 17517434)
- Menthol inhibits the reaction [Praziquantel results in increased activity of TRPM8 protein] (PMID 29054683)
- Menthol promotes the reaction [TRPM8 protein results in increased transport of Calcium] (PMID 17517434, 18485891, 18524940)
- [Menthol results in increased activity of TRPM8 protein] which results in increased transport of Calcium (PMID 16174775)
- Praziquantel inhibits the reaction [Menthol results in increased activity of TRPM8 protein] (PMID 29054683)
- TRPM8 gene mutant form results in decreased susceptibility to Menthol (PMID 29054683)
- UGT2B11 protein results in increased glucuronidation of Menthol (PMID 8333863)
- UGT2B7 protein results in increased glucuronidation of Menthol (PMID 11186130)

Effects on cell and tissue processes:
- Menthol results in increased activation of cysteine-type endopeptidase activity involved in apoptotic process, in Caco-2 Cells (PMID 26760959)
- Menthol results in increased apoptotic process, in Caco-2 Cells (PMID 21472860)
- Menthol results in decreased ATP synthesis coupled electron transport, in Bronchi, Epithelial Cells, Cell Line, Transformed, Mitochondria (PMID 32783911)
- Menthol inhibits the reaction [Warfarin results in decreased blood coagulation], in Blood (PMID 24594507)
- 1,2-bis(2-aminophenoxy)ethane-N,N,N',N'-tetraacetic acid inhibits the reaction [Menthol results in increased calcium-mediated signaling], in HL-60 Cells (PMID 16433031)
- Menthol results in increased calcium-mediated signaling, in HL-60 Cells (PMID 16433031)
- Menthol results in increased calcium-mediated signaling, in Prostate, Cell Line, Tumor (PMID 18955132)
- Menthol results in increased calcium-mediated signaling, in Urinary Bladder, Cell Line, Tumor (PMID 19955836)
- TRPM8 mRNA affects the reaction [Menthol results in increased calcium-mediated signaling], in Urinary Bladder, Cell Line, Tumor (PMID 19955836)
- Menthol results in increased cell death, in HL-60 Cells (PMID 16433031)
- Menthol results in increased cell death, in Prostate, Cell Line, Tumor (PMID 18955132)
- Menthol results in increased cell death, in Urinary Bladder, Cell Line, Tumor (PMID 19955836)
- TRPM8 mRNA affects the reaction [Menthol results in increased cell death], in Urinary Bladder, Cell Line, Tumor (PMID 19955836)
- Menthol results in decreased cell population proliferation, in Caco-2 Cells (PMID 21472860)
- Menthol results in decreased cell population proliferation, in Lung, Epithelial Cells, Cell Line (PMID 32950532)
- Menthol affects cellular iron ion homeostasis, in Lung, Epithelial Cells, Cell Line (PMID 32950532)
- N-(4-tert-butylphenyl)-4-(3-chloropyridin-2-yl)tetrahydropyrazine-1(2H)-carboxamide inhibits the reaction [Menthol affects cellular iron ion homeostasis], in Lung, Epithelial Cells, Cell Line (PMID 32950532)
- Menthol results in decreased cellular metabolic process, in Lung, Epithelial Cells, Cell Line (PMID 32950532)
- Menthol results in decreased establishment or maintenance of transmembrane electrochemical gradient, in Bronchi, Epithelial Cells, Cell Line, Transformed, Mitochondria (PMID 32783911)
- [Menthol results in decreased establishment or maintenance of transmembrane electrochemical gradient] which results in increased transport of Protons, in Bronchi, Epithelial Cells, Cell Line, Transformed, Mitochondria (PMID 32783911)
- Menthol affects mitochondrion organization, in Lung, Epithelial Cells, Cell Line, Mitochondria (PMID 32950532)
- Menthol results in increased negative regulation of cellular respiration, in Bronchi, Epithelial Cells, Cell Line, Transformed (PMID 32783911)
- Menthol results in increased positive regulation of apoptotic DNA fragmentation, in Caco-2 Cells (PMID 26760959)
- [Menthol results in increased activity of TRPM8 protein] which results in increased positive regulation of calcium ion import across plasma membrane, in HEK293 Cells (PMID 29054683)
- Menthol inhibits the reaction [[Praziquantel results in increased activity of TRPM8 protein] which results in increased positive regulation of cytosolic calcium ion concentration], in HEK293 Cells (PMID 29054683)
- [Menthol results in increased activity of TRPA1 protein] which results in increased positive regulation of cytosolic calcium ion concentration, in HEK293 Cells (PMID 29054683)
- [Menthol results in increased activity of TRPV1 protein] which results in increased positive regulation of cytosolic calcium ion concentration, in HEK293 Cells (PMID 29054683)
- Menthol results in increased positive regulation of cytosolic calcium ion concentration, in Cornea, Keratinocytes, Cell Line, Transformed (PMID 30524369)
- N-(3-aminopropyl)-2-(((3-methylphenyl) methyl)oxy)-N-(2-thienylmethyl)benzamide hydrochloride salt inhibits the reaction [Menthol results in increased positive regulation of cytosolic calcium ion concentration], in Cornea, Keratinocytes, Cell Line, Transformed (PMID 30524369)
- N-(4-tert-butylphenyl)-4-(3-chloropyridin-2-yl)tetrahydropyrazine-1(2H)-carboxamide inhibits the reaction [Menthol results in increased positive regulation of cytosolic calcium ion concentration], in Cornea, Keratinocytes, Cell Line, Transformed (PMID 30524369)
- Praziquantel inhibits the reaction [[Menthol results in increased activity of TRPM8 protein] which results in increased positive regulation of cytosolic calcium ion concentration], in HEK293 Cells (PMID 29054683)
- TRPM8 gene mutant form inhibits the reaction [Menthol results in increased positive regulation of cytosolic calcium ion concentration], in HEK293 Cells (PMID 29054683)
- Menthol results in increased positive regulation of monoatomic ion transmembrane transport, in Cornea, Keratinocytes, Cell Line, Transformed (PMID 30524369)
- N-(3-aminopropyl)-2-(((3-methylphenyl) methyl)oxy)-N-(2-thienylmethyl)benzamide hydrochloride salt inhibits the reaction [Menthol results in increased positive regulation of monoatomic ion transmembrane transport], in Cornea, Keratinocytes, Cell Line, Transformed (PMID 30524369)
- Menthol results in increased positive regulation of release of sequestered calcium ion into cytosol, in HEK293 Cells (PMID 30636360)
- Menthol results in increased protein oxidation, in Lung, Epithelial Cells, Cell Line, Mitochondria (PMID 32950532)
- Menthol affects regulation of mitochondrial membrane potential, in Urinary Bladder, Cell Line, Tumor (PMID 19955836)
- Menthol affects superoxide anion generation, in Lung, Epithelial Cells, Cell Line, Mitochondria (PMID 32950532)
- [Menthol affects superoxide anion generation] which results in increased abundance of Superoxides, in Lung, Epithelial Cells, Cell Line, Mitochondria (PMID 32950532)
- N-(4-tert-butylphenyl)-4-(3-chloropyridin-2-yl)tetrahydropyrazine-1(2H)-carboxamide inhibits the reaction [[Menthol affects superoxide anion generation] which results in increased abundance of Superoxides], in Lung, Epithelial Cells, Cell Line, Mitochondria (PMID 32950532)
